microRNA: mmu-miR-1955-3p
Species: Mus musculus
Database: miRTarBase
Content: experimentally tested microRNA to target interactions; genes are those of the organism named

Weak evidence from HITS-CLIP, PMID 19536157 (2):
- Lpp (LIM domain containing preferred translocation partner in lipoma)
- Rab3c (RAB3C, member RAS oncogene family)

Weak evidence from HITS-CLIP, PMID 21258322 (4):
A130010J15Rik, Kcnj10, Oxsm, Sgms2

Weak evidence from HITS-CLIP, PMID 23142080 (16):
Abce1, Abi3bp, Ago1, Apcdd1, Arhgap36, Chic1, Fndc7, Hspa12a, Jazf1, Map3k1, Mapk8, Naaa, Rimklb, Rpsa, Slc5a3, Zfp617

Weak evidence from HITS-CLIP, PMID 25083871 (6):
- Obox3 (oocyte specific homeobox 3)
- Prlr (prolactin receptor)
- Erich5 (glutamate rich 5)
- Commd10 (COMM domain containing 10)
- Sms (spermine synthase)
- Lyrm7 (LYR motif containing 7)
